phorbol-diester hydrolase
Rhea reaction RHEA:21316

Enzyme classification: EC 3.1.1.51, phorbol-diester hydrolase
Equation: phorbol 12,13-dibutanoate + H2O = phorbol 13-butanoate + butanoate + H(+)
Left side:
- phorbol 12,13-dibutanoate: CHEBI:17598; formula C28H40O8, charge 0; SMILES CCCC(=O)O[C@@H]1[C@@H](C)[C@@]2(O)[C@@H](C=C(CO)C[C@]3(O)C(=O)C(C)=C[C@@H]23)[C@@H]2C(C)(C)[C@]12OC(=O)CCC
- H2O [water]: CHEBI:15377; formula H2O, charge 0; SMILES O
Right side:
- phorbol 13-butanoate: CHEBI:17727; formula C24H34O7, charge 0; SMILES CCCC(=O)O[C@@]12[C@H](O)[C@@H](C)[C@@]3(O)[C@@H](C=C(CO)C[C@]4(O)C(=O)C(C)=C[C@@H]34)[C@@H]1C2(C)C
- butanoate [butyrate]: CHEBI:17968; formula C4H7O2, charge -1; SMILES CCCC(=O)[O-]
- H(+) [hydron]: CHEBI:15378; formula H, charge 1; SMILES [H+]
Reaction SMILES (left to right): [H][C@@]12C=C(C)C(=O)[C@@]1(O)C/C(CO)=C\[C@]1([H])[C@]2(O)[C@H](C)[C@@H](OC(=O)CCC)[C@@]2(OC(=O)CCC)C(C)(C)[C@@]12[H].[H]O[H]>>[H][C@@]12C=C(C)C(=O)[C@@]1(O)C/C(CO)=C\[C@]1([H])[C@]2(O)[C@H](C)[C@@H](O)[C@@]2(OC(=O)CCC)C(C)(C)[C@@]12[H].CCCC(=O)[O-].[H+]
Status: approved, chemically balanced.
Gene Ontology function: GO:0050181 phorbol-diester hydrolase activity
Cross-references: MetaCyc PHORBOL-DIESTER-HYDROLASE-RXN; KEGG R04119

Literature: PMID:6946062
